pyruvate fermentation to acetate IV (MetaCyc pathway; reactions matched in BKMS-react)

1. acetyl-CoA + formate = CoA + pyruvate
   enzyme: formate C-acetyltransferase (EC 2.3.1.54) [Escherichia coli K-12 pflB, tdcE]
   note: natural substrates
   ids: KEGG R00212; MetaCyc PYRUVFORMLY-RXN; SABIO-RK 146; BRENDA BR44056
2. acetyl-CoA + phosphate = CoA + acetyl phosphate
   enzyme: phosphate butyryltransferase (EC 2.3.1.19) [Bacillus subtilis subsp. subtilis str. 168 yqiS]; phosphate propanoyltransferase (EC 2.3.1.222); phosphate acetyltransferase (EC 2.3.1.8) [Escherichia coli K-12 eutD, pta; Bacillus subtilis subsp. subtilis str. 168 pta]
   note: natural substrates
   ids: KEGG R00230; MetaCyc PHOSACETYLTRANS-RXN; SABIO-RK 72; BRENDA BR44082
3. ATP + acetate = ADP + acetyl phosphate
   enzyme: acetate kinase (EC 2.7.2.1) [Escherichia coli K-12 ackA, eutP, eutQ; Bacillus subtilis subsp. subtilis str. 168 ackA]; propionate kinase (EC 2.7.2.15) [Escherichia coli K-12 tdcD]; carbamate kinase (EC 2.7.2.2) [Escherichia coli K-12 allK]; phosphoribosylglycinamide formyltransferase 1 (EC 2.1.2.2) [Homo sapiens GART; Mus musculus Gart; Saccharomyces cerevisiae S288C ADE8; Escherichia coli K-12 purN; Arabidopsis thaliana PUR3; Bacillus subtilis subsp. subtilis str. 168 purN]
   note: natural substrates
   ids: KEGG R00315; MetaCyc ACETATEKIN-RXN; SABIO-RK 71; BRENDA BR47820
Gene names in square brackets are Swiss-Prot proteins with that EC number.